8-hydroxycasbene (cpd39142) in ModelSEED biochemistry

formula C20H32O, charge 0; SMILES C/C1=C\[C@@H]2[C@H](CC/C(C)=C/CC(O)/C(C)=C/CC1)C2(C)C; InChIKey WQLVGRORJXHSLF-BXZMJSRDSA-N

ChEBI 157600

Formed in:
- O2 + (-)-casbene + reduced [NADPH--hemoprotein reductase] <=> H2O + H+ + 8-hydroxycasbene + oxidized [NADPH--hemoprotein reductase] (rxn55898)
Consumed in:
- O2 + 8-hydroxycasbene + reduced [NADPH--hemoprotein reductase] <=> H2O + H+ + 4,8-dihydroxycasbene + oxidized [NADPH--hemoprotein reductase] (rxn55900)